Caption: The proposed action mechanism responsible for the suppressive effects of RDSW on the LPS-induced inflammatory signaling pathway.
Paper: Refined Deep-Sea Water Suppresses Inflammatory Responses via the MAPK/AP-1 and NF-κB Signaling Pathway in LPS-Treated RAW 264.7 Macrophage Cells. So-Young Chun, et al. Int J Mol Sci. 2017 Nov;18(11):2282. PMC5713252, F7
Pathway figure: Proposed action mechanism responsible for the suppressive effects of RDSW on the LPS-induced inflammatory signaling pathway
